Category: Homeobox
Organism: Homo sapiens
Source: UniProt keyword, keyword

Members (249):
ADNP, ADNP2, ALX1, ALX3, ALX4, ANHX, ARGFX, ARX, BARHL1, BARHL2, BARX1, BARX2, BSX, CDX1, CDX2, CDX4, CPHXL, CPHXL2, CRX, CUX1, CUX2, DBX1, DBX2, DLX1, DLX2, DLX3, DLX4, DLX5, DLX6, DMBX1, DPRX, DRGX, DUX1, DUX3, DUX4, DUX4L2, DUX4L3, DUX4L4, DUX4L5, DUX4L6, DUX4L7, DUX4L9, DUX5, DUXA, DUXB, EMX1, EMX2, EN1, EN2, ESX1
EVX1, EVX2, GBX1, GBX2, GSC, GSC2, GSX1, GSX2, HDX, HESX1, HHEX, HLX, HMBOX1, HMX1, HMX2, HMX3, HNF1A, HNF1B, HOMEZ, HOPX, HOXA1, HOXA10, HOXA11, HOXA13, HOXA2, HOXA3, HOXA4, HOXA5, HOXA6, HOXA7, HOXA9, HOXB1, HOXB13, HOXB2, HOXB3, HOXB4, HOXB5, HOXB6, HOXB7, HOXB8, HOXB9, HOXC10, HOXC11, HOXC12, HOXC13, HOXC4, HOXC5, HOXC6, HOXC8, HOXC9
HOXD1, HOXD10, HOXD11, HOXD12, HOXD13, HOXD3, HOXD4, HOXD8, HOXD9, IRX1, IRX2, IRX3, IRX4, IRX5, IRX6, ISL1, ISL2, ISX, LBX1, LBX2, LEUTX, LHX1, LHX2, LHX3, LHX4, LHX5, LHX6, LHX8, LHX9, LMX1A, LMX1B, MEIS1, MEIS2, MEIS3, MEIS3P1, MEIS3P2, MEOX1, MEOX2, MIXL1, MKX, MNX1, MSX1, MSX2, NANOG, NANOGNB, NANOGP1, NANOGP8, NKX1-1, NKX1-2, NKX2-1
NKX2-2, NKX2-3, NKX2-4, NKX2-5, NKX2-6, NKX2-8, NKX3-1, NKX3-2, NKX6-1, NKX6-2, NKX6-3, NOBOX, NOTO, ONECUT1, ONECUT2, ONECUT3, OTP, OTX1, OTX2, PAX3, PAX4, PAX6, PAX7, PBX1, PBX2, PBX3, PBX4, PDX1, PHOX2A, PHOX2B, PITX1, PITX2, PITX3, PKNOX1, PKNOX2, POU1F1, POU2F1, POU2F2, POU2F3, POU3F1, POU3F2, POU3F3, POU3F4, POU4F1, POU4F2, POU4F3, POU5F1, POU5F1B, POU5F2, POU6F1
POU6F2, PROP1, PROX1, PROX2, PRRX1, PRRX2, RAX, RAX2, RHOXF1, RHOXF2, RHOXF2B, SATB1, SATB2, SEBOX, SHOX, SHOX2, SIX1, SIX2, SIX3, SIX4, SIX5, SIX6, TGIF1, TGIF2, TGIF2LX, TGIF2LY, TLX1, TLX2, TLX3, TPRX1, TPRX2, TPRXL, TSHZ1, TSHZ2, TSHZ3, UNCX, VAX1, VAX2, VENTX, VSX1, VSX2, ZEB1, ZEB2, ZFHX2, ZFHX3, ZFHX4, ZHX1, ZHX2, ZHX3